Relations of Homo sapiens RIMS2 in Comparative Toxicogenomics Database, through Pathway Commons
This database curates links between chemicals and genes. Its gene-to-gene pairs are inferred by rule, often only because both genes are linked to the same chemical, so the cited papers may not show a direct effect.

RIMS2 has its expression controlled by NOG [PMID 27188386].
RIMS2 is affected by 4,4'-sulfonyldiphenol [PMID 31601247]; Arsenic Trioxide [PMID 26705709]; N,N,N',N'-tetrakis(2-pyridylmethyl)ethylenediamine [PMID 12756304]; O-methyleugenol [PMID 32234424]; Rosiglitazone [PMID 25572481]; aflatoxin B1 [PMID 27153756]; aristolochic acid A [PMID 33212167]; atrazine [PMID 22378314]; benzo[a]pyrene [PMID 22228805, 27901495, 30157460, 32234424]; benzo[e]pyrene [PMID 30157460]; bis(2-ethylhexyl) phthalate [PMID 31163220]; bisphenol A [PMID 31601247]; curcumin [PMID 17999991]; dorsomorphin [PMID 27188386]; fluvastatin [PMID 16996129]; fulvestrant [PMID 31601247]; kojic acid [PMID 16595896]; methapyrilene [PMID 30157460]; nickel atom [PMID 24768652]; sodium arsenite [PMID 28589171, 29301061, 37682722]; trichostatin A [PMID 24935251, 26272509, 27188386]; valproic acid [PMID 23179753, 24383497, 24935251, 25979313, 26272509, 27188386 and 1 more]; zinc sulfate [PMID 12756304]; zoledronic acid [PMID 16996129].